PSMB9
Type: protein
Organism: Homo sapiens
Identifier: P28065
Protein name: Proteasome subunit beta type-9

Curated causal relations that act on it:
carfilzomib (chemical) down-regulates the activity of PSMB9 by chemical inhibition.
  Evidence (PMID 17591945; Homo sapiens, myeloma cell): Carfilzomib is a tetrapeptide epoxyketone related to epoxomicin (Figure 1A), the latter of which shows high specificity in vitro for the ChT-L proteasome activity. To evaluate the proteasomal inhibitory potential of carfilzomib in MM, extracts from ANBL-6 cells were exposed to increasing concentrations of carfilzomib. Extended exposure to carfilzomib for 5 hours saturated the β5 and β5i active sites in a dose-dependent manner and also led to increased binding to the β1, β1i, β2, and β2i subunits, with maximal binding observed at 50 nM.